Organism: Mus musculus
Source: miRTarBase
Content: experimentally tested microRNA to target interactions; genes are those of the organism named

Repressed targets with strong evidence (9):
- Akt3 (Akt serine/threonine kinase 3): Luciferase reporter assay, qRT-PCR, Western blot (site UUCAGAUUAACCCUU UGGUGCUA ); PMID 23764849
- Bace1 (beta-site APP cleaving enzyme 1): ELISA, Luciferase reporter assay, qRT-PCR, Western blot; PMID 25955795
- Cav2 (caveolin 2): Reporter assay; PMID 17652184
- Eif4e2 (eukaryotic translation initiation factor 4E member 2): Luciferase reporter assay, Western blotting, qRT-PCR (site GAGAUCACAAAUAAAUGGUGCUA); PMID 35155276
- Hdac4 (histone deacetylase 4): Luciferase reporter assay, qRT-PCR, Western blot; PMID 21324893
- Insig1 (insulin induced gene 1): Reporter assay; PMID 17652184
- Scap (SREBF chaperone): Luciferase reporter assay, Next Generation Sequencing (NGS), qRT-PCR, Western blot (site GGUGCU, GAUGGUGCU); PMID 27477273
- Spry1 (sprouty RTK signaling antagonist 1): Immunofluorescence, Luciferase reporter assay, Northern blot, qRT-PCR (site UUAACCACAAAUUGUGGUGCU); PMID 21310958
- Yy1 (YY1 transcription factor): Luciferase reporter assay, Western blot (site UGCCUGUUCAGUUACAGAAAGUGGUGCUC); PMID 18977326

Weak evidence from HITS-CLIP, PMID 19536157 (1):
Bicd1

Weak evidence from HITS-CLIP, PMID 21258322 (11):
- Prr5l (proline rich 5 like)
- Cisd2 (CDGSH iron sulfur domain 2)
- 4921536K21Rik (RIKEN cDNA 4921536K21 gene)
- Hif3a (hypoxia inducible factor 3, alpha subunit)
- Hycc2 (hyccin PI4KA lipid kinase complex subunit 2)
- Pigt (phosphatidylinositol glycan anchor biosynthesis, class T)
- Rsad1 (radical S-adenosyl methionine domain containing 1)
- Gm14137 (predicted gene 14137)
- Mrpl35 (mitochondrial ribosomal protein L35)
- Lactb2 (lactamase, beta 2)
- Eps15 (EGFR pathway substrate 15)

Weak evidence from HITS-CLIP, PMID 23142080 (2):
Zbtb5, Sparc

Weak evidence from HITS-CLIP, PMID 23597149 (1):
Mcl1

Weak evidence from HITS-CLIP, PMID 25083871 (1):
Zfp26

microRNA: mmu-miR-29c-3p
